Syne1 (MGI:MGI:1927152)
GO-CAM causal activity model. Organism: Mus musculus.

Annotated activities:
- Syne1 acts causally upstream of or within nuclear migration (occurs in muscle cell) [mutant phenotype: PMID 17267447]
- Syne1 has protein binding; input Eef1a1 [physical interaction: PMID 21689717]
- Syne1 has protein binding; input Sun1 [physical interaction: PMID 16079285]
- Syne1 has protein binding; input Musk [physical interaction: PMID 10878022]
Other statements:
- Syne1 (located in nuclear envelope) [sequence alignment: PMID 11792814]
- Syne1 (located in sarcomere) [sequence orthology: PMID 12408964]